plastochromanol 8
Homo sapiens, Comparative Toxicogenomics Database, MeSH C013649

Plastochromanol 8 results in increased expression of:
- ABCB1, CYP3A4, UGT1A1 (PMID 15269186)

Plastochromanol 8 results in decreased expression of protein:
- NDUFB8, SDHB (PMID 30769052)
- HIF1A (PMID 20452389)

Plastochromanol 8 results in decreased phosphorylation of protein:
- MAPK1, MAPK3 (PMID 20452389)

Plastochromanol 8 results in decreased expression of mRNA:
- NDUFB8, SDHB (PMID 30769052)

Plastochromanol 8 results in increased expression of mRNA:
- CYP3A4 (PMID 15649653)

Plastochromanol 8 results in decreased secretion of protein:
- VEGFA (PMID 20452389)

Interactions in context:
- plastochromanol 8 inhibits the reaction [CYP3A4 protein results in increased hydroxylation of Testosterone] (PMID 31102695)
- CYP3A5 gene polymorphism affects the susceptibility to plastochromanol 8 (PMID 31102695)
- plastochromanol 8 inhibits the reaction [CYP3A5 protein results in increased hydroxylation of Testosterone] (PMID 31102695)
- plastochromanol 8 inhibits the reaction [CYP3A5 protein results in increased oxidation of Lithocholic Acid] (PMID 31102695)
- plastochromanol 8 inhibits the reaction [cobaltous chloride results in increased expression of HIF1A protein] (PMID 20452389)
- U 0126 inhibits the reaction [plastochromanol 8 results in increased phosphorylation of MAPK1 protein] (PMID 20452389)
- U 0126 inhibits the reaction [plastochromanol 8 results in increased phosphorylation of MAPK3 protein] (PMID 20452389)
- plastochromanol 8 inhibits the reaction [NR1I2 protein binds to NCOR1 protein] (PMID 15269186)
- plastochromanol 8 binds to and results in increased activity of NR1I2 protein (PMID 15269186)
- plastochromanol 8 inhibits the reaction [cobaltous chloride results in increased secretion of VEGFA protein] (PMID 20452389)

Effects on cell and tissue processes:
- plastochromanol 8 results in decreased androgen catabolic process, in Microsomes, Liver (PMID 31102695)
- plastochromanol 8 results in decreased androgen catabolic process, in Intestines, Microsomes (PMID 31102695)
- [plastochromanol 8 results in decreased androgen catabolic process] which results in increased hydroxylation of Testosterone, in Microsomes, Liver (PMID 31102695)
- [plastochromanol 8 results in decreased androgen catabolic process] which results in increased hydroxylation of Testosterone, in Intestines, Microsomes (PMID 31102695)
- plastochromanol 8 results in increased apoptotic process, in Stomach, Cell Line, Tumor (PMID 30769052)
- plastochromanol 8 results in decreased ATP biosynthetic process, in Stomach, Cell Line, Tumor (PMID 30769052)
- plastochromanol 8 results in decreased bile acid catabolic process, in Microsomes, Liver (PMID 31102695)
- plastochromanol 8 results in decreased bile acid catabolic process, in Intestines, Microsomes (PMID 31102695)
- [plastochromanol 8 results in decreased bile acid catabolic process] which results in increased oxidation of Lithocholic Acid, in Microsomes, Liver (PMID 31102695)
- [plastochromanol 8 results in decreased bile acid catabolic process] which results in increased oxidation of Lithocholic Acid, in Intestines, Microsomes (PMID 31102695)
- Acetylcysteine inhibits the reaction [plastochromanol 8 results in decreased cell growth], in Stomach, Cell Line, Tumor (PMID 30769052)
- plastochromanol 8 results in decreased cell growth, in Stomach, Cell Line, Tumor (PMID 30769052)
- [gamma-Tocopherol co-treated with plastochromanol 8] results in decreased cell population proliferation, in Prostate, Cell Line, Tumor (PMID 15596715)
- plastochromanol 8 results in decreased cell population proliferation, in Prostate, Cell Line, Tumor (PMID 15753178)
- plastochromanol 8 results in decreased cellular respiration, in Stomach, Cell Line, Tumor, Mitochondria (PMID 30769052)
- plastochromanol 8 results in increased glycolytic process, in Stomach, Cell Line, Tumor (PMID 30769052)
- plastochromanol 8 results in decreased intracellular pH reduction, in Stomach, Cell Line, Tumor, Mitochondria (PMID 30769052)
- plastochromanol 8 results in increased reactive oxygen species biosynthetic process, in Stomach, Cell Line, Tumor (PMID 30769052)
- plastochromanol 8 affects regulation of mitochondrial membrane potential, in Stomach, Cell Line, Tumor (PMID 30769052)
- [Galactosamine results in increased vitamin E metabolic process] which results in increased abundance of plastochromanol 8, in Hepatocytes, Cells, Cultured (PMID 17936189)
